LINC00571 (Homo sapiens): relations recorded in Comparative Toxicogenomics Database

LINC00571 is affected by silicon dioxide [PMID 34973136].